Identified signaling pathways downstream to glycine in NSCs
Transcriptomic Analysis of Purified Embryonic Neural Stem Cells from Zebrafish Embryos Reveals Signaling Pathways Involved in Glycine-Dependent Neurogenesis. Eric Samarut, et al. Front Mol Neurosci. 2016;9:22. PMC4815022, F4

Identified signaling pathways downstream to glycine in NSCs. Representation of the pathways identified and of the key genes involved according to KEGG and IPA. For each signaling pathway (A) calcium, (B) TGF-beta, (C) SHH, (D) WNT, and (E) P53, upregulated genes upon GlyR KD are noted in green and downregulated genes are in red and underlined. Genes highlighted in yellow have been tested by RT-qPCR to confirm RNA-sequencing data (see Figure ).

Candidate Homo sapiens genes, from OCR of the figure and alias matching: WIF1, BMP6, HHIP, TGFBR2, TP53, GNA14, CDKN1A, SESN1, SESN2, SESN3, NOS1, ITPR1, CAMK4, CASP8, ATF7IP, SHH
